MNXR154899: Biomass for a producing cell line

Reaction: 0.201107511 diphosphate (MNXM11) + 29.83030991 ADP (MNXM40333) + 29.83030991 phosphate (MNXM9) = BIOMASS + 0.034040121 UTP (MNXM1101474) + 0.04104106 GTP (MNXM1103553) + 0.038816317 CTP (MNXM1103718) + 0.56773442 L-alanine (MNXM1105732) + 0.540176701 L-leucine (MNXM1106761) + 0.121635409 L-histidine (MNXM1107769) + 0.264077687 L-asparagine (MNXM1107821) + 0.280724784 L-proline (MNXM114) + 0.490051817 L-lysine (MNXM1364268) + 0.325620114 L-aspartate (MNXM1364497) + 0.322836037 L-threonine (MNXM142) + 0.019934744 Phosphatidylethanolamine (MNXM162287) + 0.000687405 Phosphatidate(2-) (MNXM162299) + 0.008543462 Sphingomyelin betaine (MNXM162558) + 0.407858583 L-valine (MNXM199) + 0.0013363374 dATP (MNXM286) + 0.602623946 glycine (MNXM29) + 0.00940217 dGTP (MNXM344) + 0.00940217 dCTP (MNXM360) + 0.446518685 L-glutamine (MNXM37) + 0.013363374 dTTP (MNXM394) + 29.87198884 ATP (MNXM3) + 0.000589204 Phosphatidylglycerol(1-) (MNXM725994) + 0.034769644 cholesterol (MNXM726122) + 0.052046375 Phosphatidylcholine (MNXM726694) + 0.27833759 L-isoleucine (MNXM728337) + 0.007266852 1-phosphatidyl-1D-myo-inositol(1-) (MNXM730338) + 0.002651419 Cardiolipin (MNXM731151) + 0.006579447 Phosphatidylserine (MNXM732666) + 0.004332379 Triglyceride (MNXM732997) + 0.408331149 L-serine (MNXM737787) + 0.105033017 L-cysteine (MNXM738068) + 0.133476463 L-methionine (MNXM738804) + 0.312161549 L-arginine (MNXM739527) + 0.022380884 Cholesterol ester (MNXM740185) + 0.383359124 L-glutamate (MNXM741173) + 0.031823293 L-tryptophan (MNXM741553) + 0.236049468 L-phenylalanine (MNXM741664) + 0.165928502 L-tyrosine (MNXM76) + 0.025685906 Glycogen, structure 2 (glycogenin-1,6-{7[1,4-Glc], 4[1,4-Glc]}) (MNXM8681) + 23.40595158 H2O (WATER)
Not balanced or not checked.
Compounds:
- diphosphate (MNXM11; chebi:33019), HO7P2, charge -3, SMILES [H]OP(=O)([O-])OP(=O)([O-])[O-]
- ADP (MNXM40333; chebi:456216), C10H12N5O10P2, charge -3, SMILES NC1=NC=NC2=C1N=CN2[C@@H]1O[C@H](COP(=O)([O-])OP(=O)([O-])[O-])[C@@H](O)[C@H]1O
- phosphate (MNXM9; chebi:43474), HO4P, charge -2, SMILES [H]OP(=O)([O-])[O-]
- BIOMASS (BIOMASS; mnx:BIOMASS)
- UTP (MNXM1101474; chebi:46398), C9H11N2O15P3, charge -4, SMILES O=C1C=CN([C@@H]2O[C@H](COP(=O)([O-])OP(=O)([O-])OP(=O)([O-])[O-])[C@@H](O)[C@H]2O)C(=O)N1
- GTP (MNXM1103553; chebi:37565), C10H12N5O14P3, charge -4, SMILES NC1=NC2=C(N=CN2[C@@H]2O[C@H](COP(=O)([O-])OP(=O)([O-])OP(=O)([O-])[O-])[C@@H](O)[C@H]2O)C(=O)N1
- CTP (MNXM1103718; chebi:37563), C9H12N3O14P3, charge -4, SMILES NC1=NC(=O)N([C@@H]2O[C@H](COP(=O)([O-])OP(=O)([O-])OP(=O)([O-])[O-])[C@@H](O)[C@H]2O)C=C1
- L-alanine (MNXM1105732; chebi:57972), C3H7NO2, charge 0, SMILES C[C@H]([NH3+])C(=O)[O-]
- L-leucine (MNXM1106761; chebi:57427), C6H13NO2, charge 0, SMILES CC(C)C[C@H]([NH3+])C(=O)[O-]
- L-histidine (MNXM1107769; chebi:57595), C6H9N3O2, charge 0, SMILES [NH3+][C@@H](CC1=CNC=N1)C(=O)[O-]
- L-asparagine (MNXM1107821; chebi:58048), C4H8N2O3, charge 0, SMILES NC(=O)C[C@H]([NH3+])C(=O)[O-]
- L-proline (MNXM114; chebi:60039), C5H9NO2, charge 0, SMILES O=C([O-])[C@@H]1CCC[NH2+]1
- L-lysine (MNXM1364268; chebi:32551), C6H15N2O2, charge 1, SMILES [NH3+]CCCC[C@H]([NH3+])C(=O)[O-]
- L-aspartate (MNXM1364497; chebi:29991), C4H6NO4, charge -1, SMILES [NH3+][C@@H](CC(=O)[O-])C(=O)[O-]
- L-threonine (MNXM142; chebi:57926), C4H9NO3, charge 0, SMILES C[C@@H](O)[C@H]([NH3+])C(=O)[O-]
- Phosphatidylethanolamine (MNXM162287; biggM:pe_cho), C7H12NO8P*2, charge 0, SMILES [*]C(=O)OCC(COP(=O)(O)OCCN)OC([*])=O
- Phosphatidate(2-) (MNXM162299; biggM:pa_cho)
- Sphingomyelin betaine (MNXM162558; biggM:sphmyln_cho)
- L-valine (MNXM199; chebi:57762), C5H11NO2, charge 0, SMILES CC(C)[C@H]([NH3+])C(=O)[O-]
- dATP (MNXM286; chebi:61404), C10H12N5O12P3, charge -4, SMILES NC1=NC=NC2=C1N=CN2[C@H]1C[C@H](O)[C@@H](COP(=O)([O-])OP(=O)([O-])OP(=O)([O-])[O-])O1
- glycine (MNXM29; chebi:57305), C2H5NO2, charge 0, SMILES [NH3+]CC(=O)[O-]
- dGTP (MNXM344; chebi:61429), C10H12N5O13P3, charge -4, SMILES NC1=NC2=C(N=CN2[C@H]2C[C@H](O)[C@@H](COP(=O)([O-])OP(=O)([O-])OP(=O)([O-])[O-])O2)C(=O)N1
- dCTP (MNXM360; chebi:61481), C9H12N3O13P3, charge -4, SMILES NC1=NC(=O)N([C@H]2C[C@H](O)[C@@H](COP(=O)([O-])OP(=O)([O-])OP(=O)([O-])[O-])O2)C=C1
- L-glutamine (MNXM37; chebi:58359), C5H10N2O3, charge 0, SMILES NC(=O)CC[C@H]([NH3+])C(=O)[O-]
- dTTP (MNXM394; chebi:37568), C10H13N2O14P3, charge -4, SMILES CC1=CN([C@H]2C[C@H](O)[C@@H](COP(=O)([O-])OP(=O)([O-])OP(=O)([O-])[O-])O2)C(=O)NC1=O
- ATP (MNXM3; chebi:30616), C10H12N5O13P3, charge -4, SMILES NC1=NC=NC2=C1N=CN2[C@@H]1O[C@H](COP(=O)([O-])OP(=O)([O-])OP(=O)([O-])[O-])[C@@H](O)[C@H]1O
- Phosphatidylglycerol(1-) (MNXM725994; biggM:pglyc_cho), C8H12O10P*2, charge -1, SMILES [*]C(=O)OCC(COP(=O)([O-])OCC(O)CO)OC([*])=O
- cholesterol (MNXM726122; chebi:16113), C27H46O, charge 0, SMILES CC(C)CCC[C@@H](C)[C@H]1CC[C@H]2[C@@H]3CC=C4C[C@@H](O)CC[C@]4(C)[C@H]3CC[C@]12C
- Phosphatidylcholine (MNXM726694; biggM:pchol_cho), C10H18NO8P*2, charge 0, SMILES [*]C(=O)OCC(COP(=O)([O-])OCC[N+](C)(C)C)OC([*])=O
- L-isoleucine (MNXM728337; chebi:58045), C6H13NO2, charge 0, SMILES CC[C@H](C)[C@H]([NH3+])C(=O)[O-]
- 1-phosphatidyl-1D-myo-inositol(1-) (MNXM730338; biggM:pail_cho)
- Cardiolipin (MNXM731151; biggM:clpn_cho), C13H16O17P2*4, charge -2, SMILES [*]C(=O)OC[C@H](COP(=O)([O-])OCC(O)COP(=O)([O-])OC[C@@H](COC([*])=O)OC([*])=O)OC([*])=O
- Phosphatidylserine (MNXM732666; biggM:ps_cho), C8H11NO10P*2, charge -1, SMILES [*]C(=O)OCC(COP(=O)([O-])OC[C@H](N)C(=O)O)OC([*])=O
- Triglyceride (MNXM732997; biggM:tag_cho), C6H5O6*3, charge 0, SMILES [*]C(=O)OCC(COC([*])=O)OC([*])=O
- L-serine (MNXM737787; chebi:33384), C3H7NO3, charge 0, SMILES [NH3+][C@@H](CO)C(=O)[O-]
- L-cysteine (MNXM738068; chebi:35235), C3H7NO2S, charge 0, SMILES [NH3+][C@@H](CS)C(=O)[O-]
- L-methionine (MNXM738804; chebi:57844), C5H11NO2S, charge 0, SMILES CSCC[C@H]([NH3+])C(=O)[O-]
- L-arginine (MNXM739527; chebi:32682), C6H15N4O2, charge 1, SMILES NC(=[NH2+])NCCC[C@H]([NH3+])C(=O)[O-]
- Cholesterol ester (MNXM740185; biggM:xolest_cho), C28H45O2*, charge 0, SMILES [*]C(=O)O[C@H]1CC[C@@]2(C)C(=CC[C@H]3[C@@H]4CC[C@H]([C@H](C)CCCC(C)C)[C@@]4(C)CC[C@@H]32)C1
- L-glutamate (MNXM741173; chebi:29985), C5H8NO4, charge -1, SMILES [NH3+][C@@H](CCC(=O)[O-])C(=O)[O-]
- L-tryptophan (MNXM741553; chebi:57912), C11H12N2O2, charge 0, SMILES [NH3+][C@@H](CC1=CNC2=C1C=CC=C2)C(=O)[O-]
- L-phenylalanine (MNXM741664; chebi:58095), C9H11NO2, charge 0, SMILES [NH3+][C@@H](CC1=CC=CC=C1)C(=O)[O-]
- L-tyrosine (MNXM76; chebi:58315), C9H11NO3, charge 0, SMILES [NH3+][C@@H](CC1=CC=C(O)C=C1)C(=O)[O-]
- Glycogen, structure 2 (glycogenin-1,6-{7[1,4-Glc], 4[1,4-Glc]}) (MNXM8681; biggM:glygn2)
- H2O (WATER; mnx:WATER), H2O, charge 0, SMILES [H]O[H]

The same reaction in each source database:
- BiGG BIOMASS_cho_producing_1 (Biomass for a producing cell line): 29.83030991 ADP C10H12N5O10P2 + 29.83030991 H+ + 29.83030991 Phosphate + 0.201107511 Diphosphate = BIOMASS + 0.56773442 L-Alanine + 0.312161549 L-Arginine + 0.264077687 L-Asparagine + 0.325620114 L-Aspartate + 29.87198884 ATP C10H12N5O13P3 + 0.038816317 CTP C9H12N3O14P3 + 0.105033017 L-Cysteine + 0.0013363374 DATP C10H12N5O12P3 + 0.00940217 DCTP C9H12N3O13P3 + 0.00940217 DGTP C10H12N5O13P3 + 0.013363374 DTTP C10H13N2O14P3 + 0.446518685 L-Glutamine + 0.383359124 L-Glutamate + 0.602623946 Glycine + 0.04104106 GTP C10H12N5O14P3 + 23.40595158 H2O H2O + 0.121635409 L-Histidine + 0.27833759 L-Isoleucine + 0.540176701 L-Leucine + 0.490051817 L-Lysine + 0.133476463 L-Methionine + 0.236049468 L-Phenylalanine + 0.280724784 L-Proline + 0.408331149 L-Serine + 0.322836037 L-Threonine + 0.031823293 L-Tryptophan + 0.165928502 L-Tyrosine + 0.034040121 UTP C9H11N2O15P3 + 0.407858583 L-Valine + 0.034769644 Chsterol c + 0.025685906 Glycogen, structure 2 (glycogenin-1,6-{7[1,4-Glc], 4[1,4-Glc]}) + 0.002651419 Cardiolipin + 0.000687405 Phosphatidate(2-) + 0.007266852 1-phosphatidyl-1D-myo-inositol(1-) + 0.052046375 Phosphatidylcholine + 0.019934744 Phosphatidylethanolamine + 0.000589204 Phosphatidylglycerol(1-) + 0.006579447 Phosphatidylserine + 0.008543462 Sphingomyelin betaine + 0.004332379 Triglyceride + 0.022380884 Cholesterol ester
